Organism: Homo sapiens

Receptors in cell-cell communication lists:
ADGRB3 (Adhesion G protein-coupled receptor B3): listed by CellChatDB v2, CellPhoneDB v5, ConnectomeDB2025, ICELLNET v2, OmniPath ligrecextra; ADGRB signalling; cell-cell contact; Signaling by Complement; ligand-receptor; Adhesion GPCR; inferred from the human pair; PMID 31462748, 21262840, 28968187
NRXN3 (Neurexin-3): listed by ConnectomeDB2025; inferred from the human pair; PMID 38358390

Ligand: C1QL2
Protein name: Complement C1q-like protein 2